Caption: Exploration of chorismate and isochorismate metabolism. The so-called shikimate pathway, with the input carbon precursors (erythrose 4-phosphate and phosphoenolpyruvate) and the links toward erythrose 4-phosphate and phosphoenolpyruvate metabolisms (purple hexagons). The six outputs from chorismate and isochorismate (salicylate, phylloquinone, vitamin B9, and the three aromatic amino acids) are represented at the bottom. The transformation of erythrose 4-phosphate and phosphoenolpyruvate into chorismate has been characterized extensively, and all the catalytic conversions (arrows) are thus represented in black. In contrast, the connections between shikimate and shikimate/l-quinate metabolism in the cytosol are only poorly described, as represented by the pale gray color of the arrows. Shikimate O-hydroxycinnamoyltransferase in the cytosol uses shikimate (or l-quinate) as a substrate; therefore, shikimate and/or l-quinate must be exported from the chloroplast. This export step has yet to be characterized at the molecular level, and the nature of the molecule exported (shikimate, 3-dehydroshimikate, or quinate) is currently unclear. This uncertainty is indicated by the gray color of the symbols.
Paper: ChloroKB: A Web Application for the Integration of Knowledge Related to Chloroplast Metabolic Network. Pauline Gloaguen, et al. Plant Physiol. 2017 Jun;174(2):922-934. PMC5462031, F6
Pathway figure: Exploration of chorismate and isochorismate metabolism
